Organism: Escherichia coli K-12
EC: 1.1.1.205
Copies in the complex: 4

Function
Involved in catalytic activity. Inosine 5'-phosphate + NAD(+) + H(2)O = xanthosine 5'-phosphate + NADH.

Reactions catalysed
Inosinic acid + NAD + Water => NADH + Hydrogen Ion + Xanthylic acid

Enzyme or complex: IMP dehydrogenase (Inosine-5'-monophosphate dehydrogenase, guaB, UniProt P0ADG7)